ModelSEED model template for fungi. Each reaction is followed by the functional roles that bring it into a model.

NAD + 2 L-Ascorbate <=> NADH + 3 H+ + 2 Ascorbate radical (rxn00071; conditional)
O2 + 2 L-Ascorbate + 2 H+ <=> 2 H2O + 2 Dehydroascorbate (rxn00028; conditional)
  requires: L-ascorbate oxidase (EC 1.10.3.3)
2 GSH + Dehydroascorbate <=> L-Ascorbate + H+ + Oxidized glutathione (rxn00821; conditional)
  requires: glutathione dehydrogenase (ascorbate) (EC 1.8.5.1)
H2O2 + L-Ascorbate + H+ <=> 2 H2O + Dehydroascorbate (rxn00444; conditional)
  requires: L-ascorbate peroxidase (EC 1.11.1.11)
H2O + Dehydroascorbate <=> H+ + 2,3-Dioxo-L-gulonate (rxn03275; conditional)
GDP-mannose <=> GDP-L-galactose (rxn00643; conditional)
Phosphate + GDP-L-galactose <=> GDP + H+ + L-Galactose 1-phosphate (rxn07493; conditional)
H2O + L-Galactose 1-phosphate <=> Phosphate + L-Galactose (rxn07489; conditional)
NAD + L-Galactose <=> NADH + H+ + L-Galactono-1,4-lactone (rxn07490; conditional)
  requires: D-threo-aldose 1-dehydrogenase (EC 1.1.1.122)
2 Cytochrome c3+ + L-Galactono-1,4-lactone <=> L-Ascorbate + H+ + 2 Cytochrome c2+ (rxn00443; conditional)
H2O + O2 + L-Ascorbate <=> 2 H+ + Oxalate + Threonate (rxn00448; conditional)
  requires: ascorbate 2,3-dioxygenase (EC 1.13.11.13)
NAD + Threonate <=> NADH + H+ + 3-Dehydro-L-threonate (rxn02651; conditional)
  requires: L-threonate 3-dehydrogenase (EC 1.1.1.129)
O2 + L-Inositol => H2O + H+ + Glucuronate (rxn00880; conditional)
  requires: Inositol oxygenase (EC 1.13.99.1)
NAD + L-Arabinose <=> NADH + H+ + L-Arabinono-1,4-lactone (rxn01289; conditional)
  requires: L-arabinose 1-dehydrogenase (EC 1.1.1.46)
H2O + L-Arabinono-1,4-lactone => H+ + L-Arabinonate (rxn01830; conditional)
  requires: L-arabinolactonase (EC 3.1.1.15)
L-Arabinonate => H2O + 2-Dehydro-3-deoxy-D-pentonate (rxn01828; conditional)
  requires: L-arabonate dehydratase (EC 4.2.1.25) OR L-arabinonate dehydratase (EC 4.2.1.25)
2-dehydro-3-deoxy-L-arabinonate <=> Pyruvate + Glycolaldehyde (rxn01307; conditional)
Pyruvate + Tartronate semialdehyde <=> 2-Dehydro-3-deoxy-D-glucarate (rxn02346; conditional)
  requires: 2-dehydro-3-deoxyglucarate aldolase (EC 4.1.2.20)
2-dehydro-3-deoxy-L-arabinonate => H2O + 2,5-Dioxopentanoate (rxn01633; conditional)
  requires: L-2-keto-3-deoxyarabonate dehydratase (EC 4.2.1.43)
H2O + L-Gulonolactone <=> H+ + Gulonate (rxn02100; conditional)
NADP + L-Gulonolactone <=> NADPH + H+ + Glucurone (rxn02278; conditional)
  requires: glucuronolactone reductase (EC 1.1.1.20)
H2O + Glucurone <=> H+ + Glucuronate (rxn01081; conditional)
O2 + L-Gulonolactone => H2O2 + L-xylo-Hexulonolactone (rxn02279; conditional)
  requires: L-gulono-1,4-lactone oxidase (EC 1.1.3.8) OR L-gulonolactone oxidase (EC 1.1.3.8)
L-Ascorbate + H+ <=> L-xylo-Hexulonolactone (rxn00449; conditional)
  requires: L-gulono-1,4-lactone oxidase (EC 1.1.3.8) OR L-gulonolactone oxidase (EC 1.1.3.8)
3 H+ + 2 Ascorbate radical <=> L-Ascorbate + Dehydroascorbate (rxn02280; conditional)
  requires: L-ascorbate peroxidase (EC 1.11.1.11)
L-Ascorbate + Protein N-pros-phosphohistidine <=> Protein histidine + L-Ascorbate 6-phosphate (rxn07486; conditional)
H2O + L-Ascorbate 6-phosphate => 3-keto-L-gulonate-6-phosphate (rxn07492; conditional)
  requires: Probable L-ascorbate-6-phosphate lactonase UlaG (EC 3.1.1.-) (L-ascorbate utilization protein G)
D-Mucic acid => H2O + 5-Dehydro-4-deoxy-D-glucarate (rxn03887; conditional)
  requires: D-galactarate dehydratase (EC 4.2.1.42)
H+ + 5-Dehydro-4-deoxy-D-glucarate => H2O + CO2 + 2,5-Dioxopentanoate (rxn01634; conditional)
  requires: 5-dehydro-4-deoxyglucarate dehydratase (EC 4.2.1.41)
GDP-mannose <=> GDP-L-gulose (rxn07487; conditional)
GDP-L-gulose <=> GDP-L-galactose (rxn07488; conditional)
H2O + UDPglucuronate <=> UDP + H+ + Glucuronate (rxn14144; conditional)
O2 + L-Galactono-1,4-lactone <=> H2O2 + L-Ascorbate + H+ (rxn00445; conditional)
L-Ascorbate + H+ + 2 Cytochrome c3+ <=> 2 Cytochrome c2+ + Dehydroascorbate (rxn07494; conditional)
D-Glucarate => H2O + 5-Dehydro-4-deoxy-D-glucarate (rxn01989; conditional)
  requires: Glucarate dehydratase (EC 4.2.1.40)
5-Dehydro-4-deoxy-D-glucarate <=> Pyruvate + Tartronate semialdehyde (rxn01990; conditional)
  requires: 2-dehydro-3-deoxyglucarate aldolase (EC 4.1.2.20)
2 H2O + NAD + Glucurone => NADH + 3 H+ + D-Glucarate (rxn02122; conditional)
  requires: D-Glucuronolactone:NAD+ oxidoreductase (EC 1.2.1.3)
D-Glucarate => H2O + 2-Dehydro-3-deoxy-D-glucarate (rxn07845; conditional)
  requires: Glucarate dehydratase (EC 4.2.1.40)
H2O + L-Galactono-1,4-lactone <=> H+ + L-Galactonate (rxn07495; gapfilling)

These steps belong to the pathway Ascorbate and aldarate metabolism.